L-arginine biosynthesis in Staphylococcus aureus (strain USA300 / TCH1516)

Class: Amino-acid biosynthesis

Sub-pathway: N(2)-acetyl-L-ornithine from L-glutamate
Step 2 of 4: Acetylglutamate kinase, gene argB (USA300HOU_0195), UniProt A8YZA3, EC 2.7.2.8
  N-acetyl-L-glutamate + ATP = N-acetyl-L-glutamyl 5-phosphate + ADP [RHEA:14629]
  Location: Cytoplasm
  Function: Catalyzes the ATP-dependent phosphorylation of N-acetyl-L-glutamate.
  Evidence for the pathway: by sequence model

Sub-pathway: carbamoyl phosphate from bicarbonate
Step 1 of 1: Carbamoyl phosphate synthase large chain, gene carB (USA300HOU_1141), UniProt A8Z3P0, EC 6.3.4.16, 6.3.5.5
  hydrogencarbonate + L-glutamine + 2 ATP + H2O = carbamoyl phosphate + L-glutamate + 2 ADP + phosphate + 2 H(+) [RHEA:18633]
  hydrogencarbonate + NH4(+) + 2 ATP = carbamoyl phosphate + 2 ADP + phosphate + 2 H(+) [RHEA:18029]
  Cofactors: Mg(2+), Mn(2+)
  Evidence for the pathway: by sequence model

Sub-pathway: L-arginine from L-ornithine and carbamoyl phosphate
Step 2 of 3: Argininosuccinate synthase, gene argG (USA300HOU_0920), UniProt A8Z067, EC 6.3.4.5
  L-citrulline + L-aspartate + ATP = 2-(N(omega)-L-arginino)succinate + AMP + diphosphate + H(+) [RHEA:10932]
  Location: Cytoplasm
  Evidence for the pathway: by sequence model
Step 3 of 3: Argininosuccinate lyase, gene argH (USA300HOU_0919), UniProt A8Z066, EC 4.3.2.1
  2-(N(omega)-L-arginino)succinate = fumarate + L-arginine [RHEA:24020]
  Location: Cytoplasm
  Evidence for the pathway: by sequence model
